Ortholog: phycoerythrocyanin-associated rod linker protein
KEGG ortholog K02630
Symbol: pecC

## Pathways
  Photosynthesis - antenna proteins (map00196)
  Metabolic pathways (map01100)
